Relations of Homo sapiens TCHP in Comparative Toxicogenomics Database, through Pathway Commons
Gene-to-gene relations here were derived automatically, often by joining two papers through a shared chemical. They need not mean that one gene acts on the other.

TCHP has its state changed by AQP7 [PMID 11972053, 32406909]; AQP9 [PMID 11972053, 19341753, 32406909]; AS3MT [PMID 28537708, 32406909]; CTSL [PMID 23968587, 32406909]; GSTO1 [PMID 16930657, 32406909]; PNP [PMID 12928150, 19248796, 32406909]; SLCO1B1 [PMID 16479312, 32406909].
TCHP is affected by Lactic Acid [PMID 30851411]; acrolein [PMID 32699268, 32845096]; acrylamide [PMID 32763439]; all-trans-retinoic acid [PMID 33167477]; alpha-pinene [PMID 32699268]; aristolochic acid A [PMID 33212167]; arsenite(3-) [PMID 32406909]; atrazine [PMID 22378314]; benzo[a]pyrene [PMID 27901495]; cadmium atom [PMID 35301059]; caffeine [PMID 35688186]; copper(II) sulfate [PMID 19549813]; leflunomide [PMID 28988120]; methotrexate [PMID 24449571]; ozone [PMID 32699268, 32845096]; perfluorohexanesulfonic acid [PMID 25812627]; perfluorononanoic acid [PMID 25812627]; perfluorooctane-1-sulfonic acid [PMID 25812627]; perfluorooctanoic acid [PMID 25812627]; valproic acid [PMID 25979313]; volatile organic compound [PMID 32699268].
TCHP is in a complex with G3BP1.